Pathway figure: Nanomedine anti-tumour activity on HNSCC cells by activating the JNK signalling pathway
Paper: Effect and underlying mechanism of a photochemotherapy dual-function nanodrug delivery system for head and neck squamous cell carcinoma. Qian Lin, et al. J Transl Med. 2024;22(NA). PMC11577851, F7
Possible Homo sapiens genes, matched automatically to the figure's text: TNC, TNN, TNR, TNXB, LINC02702, MAP3K5, MAPK8, MAPK9, MAPK10, FOS, JUN, JUNB, JUND, CEACAM4, CEACAM6, BAX, ITK, SLC22A3

Caption: Schematic diagram of nanomedine anti-tumour activity on HNSCC cells by activating the JNK signalling pathway. This illustration was generated by Figdraw
